Organism: Burkholderia ambifaria (strain MC40-6)

Sub-pathway: S-adenosyl-L-methionine from L-methionine
Step 1 of 1: S-adenosylmethionine synthase, gene metK (BamMC406_2992), UniProt B1YPQ4, EC 2.5.1.6
  L-methionine + ATP + H2O = S-adenosyl-L-methionine + phosphate + diphosphate [RHEA:21080]
  Cofactors: Mg(2+), K(+)
  Location: Cytoplasm
  Function: Catalyzes the formation of S-adenosylmethionine (AdoMet) from methionine and ATP. The overall synthetic reaction is composed of two sequential steps, AdoMet formation and the subsequent tripolyphosphate hydrolysis which occurs prior to release of AdoMet from the enzyme.
  Evidence for the pathway: by sequence model

Pathway: S-adenosyl-L-methionine biosynthesis (amino-acid biosynthesis) in Burkholderia ambifaria (strain MC40-6).
